Increase, Ecdysone receptor hyperactivation leads to Increase, Nuclear receptor E75b gene expression
Key event relationship 1343, AOP-Wiki
Upstream event: Increase, Ecdysone receptor hyperactivation
Downstream event: Increase, Nuclear receptor E75b gene expression

Part of:
- Ecdysone receptor agonism leading to mortality via suppression of Ftz-f1 (AOP 4)